MNXR109796: linoleate,ferrocytochrome-b5:oxygen oxidoreductase (12,13-dehydrogenating)

Reaction: (9Z,12Z)-octadecadienoate (MNXM1108069) + 2 Ferrocytochrome b5 (MNXM726616) + O2 (MNXM735438) = crepenynate (MNXM3242) + 2 Ferricytochrome b5 (MNXM726598) + 2 H2O (WATER)
Not balanced or not checked.
EC numbers: 1.14.19.39 (acyl-lipid Delta(12)-acetylenase)

The same reaction in each source database:
- KEGG R05740 (linoleate,ferrocytochrome-b5:oxygen oxidoreductase (12,13-dehydrogenating)): Linoleate + 2 Ferrocytochrome b5 + Oxygen + 2 H+ <=> Crepenynate + 2 Ferricytochrome b5 + 2 H2O
